SAT2 (Homo sapiens): relations recorded in HumanCyc
These relations were computed from reaction records, so a cited paper may support only one of the underlying steps.

SAT2 catalyses a step that follows the step catalysed by ABHD14B [PMID 31478652]; ACAA1 [PMID 6766863, 11330072]; ACAA2 [PMID 18371312]; ACAT1 [PMID 5725512, 17371050]; ACAT2 [PMID 12803540, 15733928]; ACLY [PMID 2295639, 12803540, 22718913]; ACSS1; ACSS2 [PMID 10843999, 12623130, 12803540]; ACSS3; AGMAT [PMID 11804860]; ALDH6A1 [PMID 1527093]; HADHB; HMGCL [PMID 8027038]; HMGCLL1 [PMID 22865860]; MLYCD [PMID 10455107, 12803540]; ODC1 [PMID 2317811, 2318872, 10623504, 12803540]; SCP2 [PMID 10706581]; SMS [PMID 2730590]; SRM [PMID 2730590].
SAT2 catalyses a step that precedes the step catalysed by AACS [PMID 10843999, 12623130, 12803540]; ABHD14B [PMID 31478652]; ACAA1 [PMID 6766863, 11330072]; ACAA2 [PMID 18371312]; ACAT1 [PMID 5725512, 17371050]; ACAT2 [PMID 12803540, 15733928]; ACLY [PMID 2295639, 12803540, 22718913]; ACSBG1; ACSBG2 [PMID 12803540, 16868315, 17762044]; ACSF3 [PMID 21846720]; ACSL1 [PMID 1531127, 10548543, 12803540, 15292367]; ACSL3 [PMID 1531127, 12803540, 15292367]; ACSL6 [PMID 15655248]; ACSM1 [PMID 10434065, 11470804]; ACSM3; ACSM4; ACSM5; ACSM6; ACSS1; ACSS2 [PMID 10843999, 12623130, 12803540]; ACSS3; ALDH6A1 [PMID 1527093, 10947204]; BCKDHA [PMID 2365818, 3718468, 9621512]; BCKDHB [PMID 2365818, 3718468, 9621512]; CPT1A [PMID 44, 3955080, 7551818, 7977144, 8214594, 8491807 and 30 more].
SAT2 catalyses a step that precedes the step catalysed by CPT1B [PMID 44, 3955080, 7551818, 7977144, 8214594, 8491807 and 30 more]; CPT1C [PMID 44, 3955080, 7551818, 7977144, 8214594, 8491807 and 29 more]; CPT2 [PMID 44, 1528846, 3955080, 7551818, 7977144, 8214594 and 30 more]; DBT [PMID 2365818, 3718468, 9621512]; DHTKD1 [PMID 23141293]; DLD [PMID 2365818, 3718468, 9621512]; HADHB [PMID 7639525]; SCP2 [PMID 10706581]; SLC27A2 [PMID 10198260, 11591435, 12803540, 16357361, 16868315, 17495600 and 2 more]; SLC27A4 [PMID 9, 2009, 10518211, 12803540, 12856180, 15653672 and 5 more]; SLC27A5 [PMID 12803540, 16357361, 16868315, 17495600, 17901542].
SAT2 controls consumption of alkane-alpha,omega-diamine.
SAT2 controls production of N-monoacetylalkane-alpha,omega-diamine.